The Syncytin (Syncytin) Family (TC 1.G.9)

Transporter Classification Database family. Class 1: Channels/Pores; subclass 1.G: Viral Fusion Pores. Superfamily: Viral Envelope Fusion Protein (Env-FP) Superfamily. 9 transport systems.

1.G.9.1.1  HERV-W_7q21.2 provirus ancestral Env polyprotein (ENV-W; gPr73; enverin; syncytin-1, HERV-7q envelope protein) (Blond et al., 1999; Mi et al., 2000). This endogenous retroviral envelope protein, encoded within the human genome, has retained its original fusogenic properties and participates in trophoblast fusion and the formation of a syncytium during placenta morphogenesis. It may induce fusion through binding of SLC1A4 and SLC1A5 (Blond et al. 2000; Lavillette et al. 2002; Sugimoto et al. 2013. Syncytin-1 interacts with the ASCT2 receptor (Štafl et al. 2021). It also participates in virus-free extracellular vesicle cargo loading and delivery (see TC# 8.A. 40.1.19) (Bui et al. 2023).
Example: HERV-W_7q21.2 of Homo sapiens (Q9UQF0) [Animal virus]
Protein: ERVW-1 (Q9UQF0) - Syncytin-1 - Homo sapiens (Human) - 3 TMS - Virion
Structures: 5HA6, 6RX1
PMIDs: 9882319, 10693809, 10826480, 14757826, 12853948, 15489334, 11990458, 9835022, 10708449, 11238877, 11531410, 12050356, 14557543, 12664292, 12970426, 12620933, 15254254, 15452578, 15827173
Pfam: PF00429

1.G.9.1.2  Syncytin 2 of 538 aas. Syncytins maintain cell-cell fusogenic activity based on ENV: gene-mediated viral cell entry but promote fusion of various cells during development in humans (Soygur and Sati 2016). Receptor usage of Syncytin-1: ASCT2, but not ASCT1, is a functional receptor and effector of cell fusion in the human placenta (Štafl et al. 2024).
Example: Syncytin 2 of Homo sapiens
Substrates: molecule
Protein: ERVFRD-1 (P60508) - Syncytin-2 - Homo sapiens (Human) - 3 TMS - Cell membrane / Single-pass membrane protein
Structures: 1Y4M, 6RX3

1.G.9.1.3  Syncytin-B of 618 aas with several TMSs, possibly as many as 6, with one N-terminal, one C-terminal, and 4 internal at residues 120, 170, 360 and 440. PiT1/SLC20A1 is the receptor for the endogenous retroviral envelope syncytin-B involved in mouse placenta formation (Mousseau et al. 2024).
Example: Syncytin-B of Mus musculus
Protein: NP_775596.1 - syncytin-B precursor - Mus musculus - 3 TMS

1.G.9.2.1  Envelope glycoprotein, Env, of 654 aas and 3 TMSs, one N-terminal, one C-terminal and one at about residue 473.
Example: Env of porcine endogenous retrovirus A [Virus]
Substrates: molecule
Protein: A7UMV5 - Envelope glycoprotein - Porcine endogenous retrovirus A - 3 TMS

1.G.9.2.2  The human T-lymphotropic virus type 1 (HTLV-1) glycoprotein gp21 of 121 aas and containing the N-terminal 25 aa fusion peptide with a single TMS.
Example: gp21 of the human T-lymphotropic virus type 1 (HTLV-1) [Retroviridae]
Substrates: molecule
Protein: Q82224 - Envelop glycoprotein gp21 - Human T-lymphotropic virus 1 - 1 TMS

1.G.9.2.3  The Human T-cell leukemia virus 1, HTLV-1, of 488 aas and 2 or 3 TMSs, N- and C-terminal with a possible additional TMS at residue 320. The glycine-rich region of this transmembrane protein is involved in membrane fusion. It is a class I viral fusion protein (Wilson et al. 2005). The N-terminal fusion peptide initiates virus-cell membrane fusion. The fusion peptide is linked to the coiled-coil core through a conserved sequence that is rich in glycines. Wilson et al. 2005 investigated the functional role of the glycine-rich segment, Met-326 to Ser-337, of gp21. Alanine substitution for the hydrophobic residue Ile-334 caused a 90% reduction in cell-cell fusion activity without a detectable effect on the lipid-mixing and pore forming phases of fusion. Retroviral glycoprotein fusion thus appears to require flexibility within the glycine-rich segment and hydrophobic contacts mediated by this segment (Wilson et al. 2005).
Example: HTLV-1 of T-cell leukemia virus 1
Protein: env (P23064) - Envelope glycoprotein gp62 - Human T-cell leukemia virus 1 (strain Japan MT-2 subtype A) (HTLV-1) - 2 TMS - Virion membrane / Peripheral membrane protein

1.G.9.2.4  Envelope glycoprotein of 259 aas with 12 N-terminal TMS, Env.
Example: Env of Human T-cell leukemia virus 2 (HTLV-2) [Virus]
Protein: E2EAX3 - Envelope glycoprotein - Human T-cell leukemia virus 2 (HTLV-2)

1.G.9.2.5  Envelope glycoprotein of 214 aas (partial), Gp30, with 2 TMSs, one at the N-terminus, and one at residues 140 - 160.
Example: Gp30 of bovine leukemia viru [Viruses]
Protein: Q7ZFT7 - Transmembrane protein gp30 - Bovine leukemia virus (BLV) - 2 TMS

1.G.9.2.6  Envolope glycoprotein of 341 aas and 3 TMSs, one N-terminal and two C-terminal, gPr72. Three YXXL sequences of a Bovine Leukemia Virus TEnv transmembrane protein are independently required for fusion activity by controlling expression on the cell membrane (Matsuura et al. 2019). The fusion peptide mediates fusion of the viral envelop with the cell membrane (Meher and Chakraborty 2020).
Example: Env protein of bovine leukemia virus [Retroviridae]
Protein: M4HM10 - Envelope glycoprotein gPr72 - Bovine leukemia virus (BLV) - 3 TMS